MNXR194378: reaction in the MetaNetX namespace

Reaction: preaustinoid A (MNXM108188) + AH2 (MNXM1105763) + O2 (MNXM735438) = preaustinoid A1 (MNXM108189) + A (MNXM35) + H2O (WATER)
Not balanced or not checked.
Compounds:
- preaustinoid A (MNXM108188; chebi:69023), C26H36O6, charge 0, SMILES C=C1[C@@]2(C)C[C@H]3[C@]4(C)CCC(=O)C(C)(C)[C@H]4CC[C@]3(C)[C@]1(C(=O)OC)C(=O)[C@@](C)(O)C2=O
- AH2 (MNXM1105763; chebi:17499), H4*, charge 0, SMILES [H][*]([H])([H])[H]
- O2 (MNXM735438; chebi:15379), O2, charge 0, SMILES O=O
- preaustinoid A1 (MNXM108189; chebi:69026), C26H36O7, charge 0, SMILES C=C1[C@@]2(C)C[C@H]3[C@]4(C)CCC(=O)OC(C)(C)[C@H]4CC[C@]3(C)[C@]1(C(=O)OC)C(=O)[C@@](C)(O)C2=O
- A (MNXM35; chebi:13193), H4*, charge 0, SMILES [H][*]([H])([H])[H]
- H2O (WATER; mnx:WATER), H2O, charge 0, SMILES [H]O[H]

The same reaction in each source database:
- Rhea 65168: preaustinoid A + AH2 + O2 = preaustinoid A1 + A + H2O
